Complex: Septin complex (Septin2, Septin7, Septin8, Septin9, Septin11)
Organism: Rattus norvegicus
Source: CORUM 5.0

Subunits:
1. Septin11
2. Septin2
3. Septin7
4. Septin8
5. Septin9